Caption: Heme synthethic pathway. The rate-limiting synthetic enzymes are believed to be ALA synthase and, in part, porphobilinogen deaminase (PBGD). Both enzymes exist in adipocytes and in erythroid and non-erythroid forms. In non-erythroid cells such as liver, kidney, heart, ALA synthase essentially plays a housekeeping role, maintaining intracellular heme levels. High levels of heme thus repress the synthesis of ALA synthase while stimulating heme degradation through the induction of HO-1 ,. In the origin of hematopoietic-derived cells such as adipocyte and erythroid cells, heme is essential for cellular proliferation and differentiation ,,, and increase ALA synthase mRNA levels and enzyme activity. Further, excess heme enhances the synthesis of globin mRNA An iron-binding element has been located on the 5’ untranslated region of the erythroid type cells ALA synthase, so it is possible that the enzyme is actually regulated by intracellular levels of iron. Thus, an increase in heme may induce HO, increasing the levels of free iron which in turn stimulate the formation of adipocyte ALA synthase mRNA and adipocyte during differentiations.
Paper: Translational Significance of Heme Oxygenase in Obesity and Metabolic Syndrome. Nader G. Abraham, et al. Trends Pharmacol Sci. ;37(1):17-36. PMC5488647, F3
Pathway figure: Heme synthethic pathway
